Pathway: FLT3-ITD signaling (part 1 of 2)
Organism: Homo sapiens
SIGNOR pathway: SIGNOR-FIS

Causal relations, from stimulus to outcome:
- MTOR (Serine/threonine-protein kinase mTOR) is a component of mTORC2 (complex).
  Evidence (PMID 25628925; Homo sapiens): Depending on their binding partners and sensitivities to rapamycin, mtor resides in at least two distinct complexes, termed mtor complex 1 (mtorc1, containing raptor, fkbp12, pras40 and mlst8) and mtor complex 2 (mtorc2, containing rictor, sin1, protor and mlst8)
- pimozide (chemical) [extracellular] down-regulates the activity of STAT5A [nuclear factor] by chemical inhibition.
  Evidence (PMID 23264850; Homo sapiens, acute myeloid leukemia cell): We have identified the psychotropic drug pimozide as an effective inhibitor of STAT5 function. Pimozide inhibits the tyrosine phosphorylation of STAT5, leading to the death of AML cells through the induction of apoptosis.
- SB 203580 (chemical) [extracellular] down-regulates MAPK14 by chemical inhibition.
  Evidence (PMID 10702313; Homo sapiens, HeLa cell): Pretreatment of hela cells with sb 203580, a pyridinyl imidazole compound that specifically inhibits p38 mitogen-activated protein kinase (mapk). It has previously been established that sb 203580 acts primarily to block the catalytic activity of p38 mapk. However, it has been suggested that in cells, the compounds could also inhibit p38 mapk activation by virtue of their ability to bind to the inactive enzyme.
- LY2603618 (chemical) [extracellular] down-regulates the activity of CHEK1 by chemical inhibition.
  Evidence (PMID 33261142; Homo sapiens): Here, using a panel of basal-like cancer cell lines, we explored the synergistic interactions of CHK1 inhibitors (rabusertib and SAR020106) with approved therapies in breast cancer and evaluated their potential to overcome resistance.
- KU-55933 (chemical) [extracellular] down-regulates the activity of ATM by chemical inhibition.
  Evidence (PMID 28341201; Homo sapiens, SH-SY5Y cell): KU-55933 blocked phosphorylation of ATM in H2O2 and Dox models of cell damage. the neuroprotective efficacy of KU-55933, a potent inhibitor of ATM, against cell damage evoked by oxidative stress (hydrogen peroxide, H2O2) has been studied in human neuroblastoma SH-SY5Y cells and compared with the efficacy of this agent in models of doxorubicin (Dox)- and staurosporine (St)-evoked cell death.
- DNA_damage (stimulus) [extracellular] up-regulates ATR (indirect).
  Evidence (PMID 21034966; Homo sapiens): the ATM-Chk2 and ATR-Chk1 pathways, which are activated by DNA double-strand breaks (DSBs) and single-stranded DNA respectively.
- DNA_damage (stimulus) [extracellular] up-regulates ATM (indirect).
  Evidence (PMID 21034966; Homo sapiens): the ATM-Chk2 and ATR-Chk1 pathways, which are activated by DNA double-strand breaks (DSBs) and single-stranded DNA respectively.
- DNA_damage (stimulus) [extracellular] up-regulates the activity of CHEK2 (indirect).
  Evidence (PMID 19151762; Homo sapiens): Cell cycle progression is monitored constantly to ensure faithful passage of genetic codes and genome stability. We have demonstrated previously that, upon DNA damage, TTK/hMps1 activates the checkpoint kinase CHK2 by phosphorylating CHK2 at Thr68
- DNA_damage (stimulus) [extracellular] up-regulates the activity of ATM (indirect).
  Evidence (PMID 12556884; Homo sapiens, HEK-293 cell): Cellular irradiation induces rapid intermolecular autophosphorylation of serine 1981 that causes dimer dissociation and initiates cellular ATM kinase activity. Most ATM molecules in the cell are rapidly phosphorylated on this site after doses of radiation as low as 0.5 Gy, and binding of a phosphospecific antibody is detectable after the introduction of only a few DNA double-strand breaks in the cell. Activation of the ATM kinase seems to be an initiating event in cellular responses to irradiation.
- DNA_damage (stimulus) [extracellular] up-regulates CHEK1 (indirect).
  Evidence (PMID 26527132; Homo sapiens): Checkpoint kinase 1 (CHK1) is a key component of the ATR-dependent DNA damage response pathway that protects cells from RS by preventing replication fork collapse and activating homologous DNA repair.
- 3',5'-cyclic AMP (small molecule) up-regulates the activity of PKA (protein family) by chemical activation.
  Evidence (PMID 26687711; Homo sapiens): Inactive PKA exists as a holoenzyme, comprised of two regulatory (R) subunits and two catalytic subunits . In the presence of cAMP, the holoenzyme becomes active by binding two cAMP molecules cooperatively to each R subunit, resulting in a conformational change in the R subunits, thus releasing the two C subunits to phosphorylate downstream targets
- wortmannin (chemical) down-regulates PI3K (complex) by chemical inhibition.
  Evidence (PMID 8162590; Homo sapiens): The microbial product wortmannin and some of its analogues have been shown to be potent inhibitors of phosphatidylinositol-3-kinase.
- olaparib (chemical) down-regulates PARP1 [nuclear factor] by chemical inhibition.
  Evidence (Other; Homo sapiens; Selleck)
- quizartinib (chemical) down-regulates the activity of FLT3 [receptor] by chemical inhibition.
  Evidence (PMID 19754199; in vitro): Compound 7 (AC220) (quizartinib) was identified from this series to be the most potent and selective FLT3 inhibitor with good pharmaceutical properties, excellent PK profile, and superior efficacy and tolerability in tumor xenograft models.
- U0126 (chemical) down-regulates MEK1/2 (protein family) by chemical inhibition.
  Evidence (PMID 9873633; Homo sapiens): The mek1/2 inhibitors pd98059, sl327, and u0126 have been extensively used to implicate erk1/2 in neuroplasticity. u0126 was found to functionally antagonize ap-1 transcriptional activity via noncompetitive the dual specificity kinase mek with an ic50 of 0.07 microm for mek 1 and 0.06 microm for mek 2.
- sirolimus (chemical) down-regulates the activity of MTOR by chemical inhibition.
  Evidence (PMID 7566123; Homo sapiens): Consistent with an essential role for FRAP kinase activity in vivo, autophosphorylation of FRAP is inhibited by FKBP12-rapamycin.
- 3-(9-Fluoro-2-(piperidine-1-carbonyl)-1,2,3,4-tetrahydro-[1,4]diazepino[6,7,1-hi]indol-7-yl)-4-(imidazo[1,2-a]pyridin-3-yl)-1H-pyrrole-2,5-dione (chemical) down-regulates the activity of GSK3B by chemical inhibition.
  Evidence (PMID 31562256; Homo sapiens, pancreatic cell line): Indeed, we demonstrated that the selective GSK3 inhibitor LY2090314 significantly reduced cell proliferation in control pancreatic cancer cell lines
- Selinexor (chemical) down-regulates the activity of XPO1 by chemical inhibition.
  Evidence (PMID 30510142; Homo sapiens): Selinexor (KPT-330) is a first-in-class selective inhibitor of nuclear export (C17H11F6N7O; see ref. 4; for its chemical structure). The drug binds and inhibits exportin XPO-1 that mediates nuclear export of proteins and mRNAs.
- IKBKB (Inhibitor of nuclear factor kappa-B kinase subunit beta) destabilizes NFKBIA by phosphorylation at Ser32 (LLDDRHDsGLDSMKD).
  Evidence (PMID 11815618): Nuclear factor-kappaB activation depends on phosphorylation and degradation of its inhibitor protein, IkapapB. The phosphorylation of I_Balpha on Ser32 and Ser36 is initiated by an IkapapB kinase (IKK) complex that includes a catalytic heterodimer composed of I_B kinase 1 (IKK-1) and IkapapB kinase 2 (IKK-2) as well as a regulatory adaptor subunit, NF-kappaB essential modulator.
- IKBKB down-regulates NfKb-p65/p50 (complex) [nuclear factor] by phosphorylation.
  Evidence (PMID 11158290; Homo sapiens): Ikkbeta phosphorylates p105 resulting in its degradation, which releases tpl2 resulting in activation of the pro-proliferative map kinase- pathway.
- IKBKB down-regulates BAD by phosphorylation; acting in IKK-complex.
  Evidence (PMID 23332762; Homo sapiens): Ikk phosphorylates bad at serine-26 (ser26) and primes it for inactivation.
- IKBKB down-regulates FOXO (protein family) [nuclear factor] by phosphorylation at Ser644 (GLDFNFDsLISTQNV).
  Evidence (PMID 19188143; Homo sapiens, breast cancer cell, prostate gland cancer cell, leukemia cell, glioblastoma cell): Ikkbeta phosphorylates foxo3a at ser644. Ikappab kinase (ikk) physically interacts with, phosphorylates, and inhibits foxo3a independent of akt and causes proteolysis of foxo3a via the ub-dependent proteasome pathway
- AKT1 (RAC-alpha serine/threonine-protein kinase) down-regulates CHEK1 by phosphorylation at Ser280 (AKRPRVTsGGVSESP).
  Evidence (PMID 15107605; Homo sapiens): The chk1 protein phosphorylated by pkb on serine 280 does not enter into protein complexes after replication arrest. Moreover, chk1 phosphorylated by pkb fails to undergo activating phosphorylation on serine 345 by atm/atr. Phosphorylation by atm/atr and association with other checkpoint proteins are essential steps in activation of chk1.
- FLT3 (Receptor-type tyrosine-protein kinase FLT3) [receptor] up-regulates the activity of STAT5A [nuclear factor] by phosphorylation at Tyr694 (LAKAVDGyVKPQIKQ).
  Evidence (PMID 17356133; Mus musculus, 32D cell): in vitro kinase assays revealed that STAT5 is a direct target of Flt3
- FLT3 [receptor] increases the expression of PARP1 [nuclear factor] by transcriptional regulation (indirect).
  Evidence (PMID 21228325; Mus musculus): Interestingly, quantitative RT-PCR analysis demonstrated a 2-fold increase in PARP-1 expression. Western blotting analysis of protein nuclear extracts from FLT3/ITD B-cells confirmed that PARP1 was up-regulated, compared with wild-type controls
- FLT3 [receptor] increases the expression of RAD51 by transcriptional regulation (indirect).
  Evidence (PMID 15626738; Mus musculus): FLT3-ITD-TKD dual mutants induce hyperactivation of STAT5 and up-regulation of its downstream targets Bcl-x(L) and RAD51 in Ba/F3 cells
- FLT3 [receptor] increases the expression of CDKN1A by transcriptional regulation (indirect).
  Evidence (PMID 15003515; Mus musculus): Flt3 Mutation Activates p21WAF1/CIP1 Gene Expression Through the Action of STAT5. Through the Action of STAT5. Co-transfection of p21 promoter-luciferase constructs with Flt3-ITD plasmid into K562 and BaF3 cells results in the induction of p21 promoter activity and a -692/-684 STAT site is important for the induction. STAT5a binds specifically to this element and Flt3-ITD enhances the protein binding to this site.
- FLT3 [receptor] up-regulates the activity of GRB10 by binding.
  Evidence (PMID 23246379; Mus musculus, BA/F3 cell): These results suggest that Grb10 binds to both normal and oncogenic FLT3 and induces PI3K–Akt and STAT5 signaling pathways resulting in an enhanced proliferation, survival and colony formation of hematopoietic cells.
- FLT3 [receptor] up-regulates the activity of PTPN11 by binding; regulator modified by phosphorylation:Tyr599.
  Evidence (PMID 16684964; Mus musculus, 32D cell): Y599 was additionally found to interact with the protein tyrosine phosphatase SHP2 in a phosphorylation-dependent manner. As Y599F-Flt3-32D was unable to associate with and to phosphorylate SHP2 and since silencing of SHP2 in WT-Flt3-expressing cells mimicked the Y599F-Flt3 phenotype, we hypothesize that recruitment of SHP2 to pY599 contributes to FL-mediated Erk activation and proliferation.
- FLT3 [receptor] increases the expression of PIM1 by transcriptional regulation (indirect).
  Evidence (PMID 15498859; Mus musculus): Pim-1 is a proto-oncogene and is known to be up-regulated by signal transducer and activator of transcription 5 (STAT5), which itself is a downstream target of FLT3 signaling. constitutively activated FLT3 signaling up-regulates Pim-1 expression in leukemia cells.
- FLT3 [receptor] up-regulates the activity of CTNNB1 by phosphorylation.
  Evidence (PMID 17851558; Homo sapiens, acute myeloid leukemia cell): Endogenous beta-catenin co-immunoprecipitated with endogenous activated FLT3, and recombinant activated FLT3 directly phosphorylated recombinant beta-catenin. Finally, FLT3 inhibitor decreased tyrosine phosphorylation of beta-catenin in leukemia cells obtained from FLT3-ITD-positive AML patients. These data demonstrate that FLT3 activation induces beta-catenin tyrosine phosphorylation and nuclear localization, and thus suggest a mechanism for the association of FLT3 activation and beta-catenin oncogeneic signaling in AML.
- CHEK1 (Serine/threonine-protein kinase Chk1) up-regulates RAD51 by phosphorylation at Thr309 (LRKGRGEtRICKIYD).
  Evidence (PMID 15665856; Homo sapiens): We demonstrate that chk1 interacts with rad51, and that rad51 is phosphorylated on thr 309 in a chk1-dependent manner
- CHEK1 up-regulates the activity of RB1 by phosphorylation at Ser612 (MYLSPVRsPKKKGST).
  Evidence (PMID 17380128; Homo sapiens): These results suggest that ser612 is phosphorylated by chk1/2 after dna damage, leading to the formation of prb-e2f-1. phosphorylation of prb at ser612 enhanced the formation of a complex between prb and e2f-1
- XPO1 (Exportin-1) down-regulates the activity of TP53 [nuclear factor] by relocalization.
  Evidence (PMID 17891139; Homo sapiens): We identify the major poly(ADP-ribosyl)ated sites of p53 by PARP-1 and find that PARP-1-mediated poly(ADP-ribosyl)ation blocks the interaction between p53 and the nuclear export receptor Crm1, resulting in nuclear accumulation of p53. These findings molecularly link PARP-1 and p53 in the DNA-damage response, providing the mechanism for how p53 accumulates in the nucleus in response to DNA damage. PARP-1 is super-activated by binding to damaged DNA, and poly(ADP-ribosyl)ates p53. Poly(ADP-ribosyl)ation probably induces a structural change that mask the NES, and thus Crm1 can no longer target p53 to the nuclear export machinery, resulting in accumulation of p53 in the nucleus.
- CHEK2 (Serine/threonine-protein kinase Chk2) stabilizes TP53 [nuclear factor] by phosphorylation at Ser15 (PSVEPPLsQETFSDL), Ser20 (PLSQETFsDLWKLLP), Ser378 (SKKGQSTsRHKKLMF), Thr18 (EPPLSQEtFSDLWKL), Ser37 (NVLSPLPsQAMDDLM), Ser366 (PGGSRAHsSHLKSKK).
  Evidence (PMID 17339337; Homo sapiens): Chk1/chk2 and atm/atr also phosphorylate the effector p53, increasing its stability. We have demonstrated that the human homologs of the checkpoint kinases, chk1 and chk2/hcds1, phosphorylate at least three dna damage-inducible phosphorylation sites in p53.
  Evidence (PMID 10801407; Homo sapiens): The tumour suppressor protein p53 is stabilised and activated in response to ionising radiation. This is known to depend on the kinase atm;recent results suggest atm acts via the downstream kinase chk2/hcds1, which stabilises p53 at least in part by direct phosphorylation of residue serine 20
  Evidence (PMID 17339337; Homo sapiens, B-lymphocyte): Chk1/chk2 and atm/atr also phosphorylate the effector p53, increasing its stability.We Have demonstrated that the human homologs of the checkpoint kinases, chk1 and chk2/hcds1, phosphorylate at least three dna damage-inducible phosphorylation sites in p53.
  Evidence (PMID 10710310; Homo sapiens): Chk1/chk2 and atm/atr also phosphorylate the effector p53, increasing its stability.We Have demonstrated that the human homologs of the checkpoint kinases, chk1 and chk2/hcds1, phosphorylate at least three dna damage-inducible phosphorylation sites in p53.
  Evidence (PMID 15659650; Homo sapiens, LNCaP cell): The cell cycle checkpoint kinases CHK1 and CHK2 have been shown to phosphorylate multiple sites in the N-terminal domain of p53, consequently leading to p53 stabilization and activation. Phosphorylation of at least three of these sites, Ser366, Ser378, and Thr387, was induced by DNA damage.
  Evidence (PMID 15659650; Homo sapiens): The cell cycle checkpoint kinases CHK1 and CHK2 have been shown to phosphorylate multiple sites in the N-terminal domain of p53, consequently leading to p53 stabilization and activation. Phosphorylation of at least three of these sites, Ser366, Ser378, and Thr387, was induced by DNA damage. On activation, both of these kinases also phosphorylate multiple sites in the p53 N-terminal domain. These include Ser15, Thr18, Ser20, and Ser37, which are all DNA-damageinducible sites
  Evidence (PMID 10673501; Homo sapiens, HeLa cell): Chk1/chk2 and atm/atr also phosphorylate the effector p53, increasing its stability.We Have demonstrated that the human homologs of the checkpoint kinases, chk1 and chk2/hcds1, phosphorylate at least three dna damage-inducible phosphorylation sites in p53.
  Evidence (PMID 10656682; Homo sapiens): Chk1/chk2 and atm/atr also phosphorylate the effector p53, increasing its stability.We Have demonstrated that the human homologs of the checkpoint kinases, chk1 and chk2/hcds1, phosphorylate at least three dna damage-inducible phosphorylation sites in p53.
- CHEK2 up-regulates the activity of RB1 by phosphorylation at Ser612 (MYLSPVRsPKKKGST).
  Evidence (PMID 17380128; Homo sapiens, MCF-7 cell): Phosphorylation of prb at ser612 by chk1/2 leads to a complex between prb and e2f-1 after dna damageprb inhibits cell cycle progression through interactions with the e2f family of transcription factors. Here, we report that dna damage induced not only the dephosphorylation of prb at cdk phosphorylation sites and the binding of prb to e2f-1, but also the phosphorylation of prb at ser612. Phosphorylation of prb at ser612 enhanced the formation of a complex between prb and e2f-1
- NFKBIA (NF-kappa-B inhibitor alpha) down-regulates the activity of NfKb-p65/p50 (complex) [nuclear factor] by binding.
  Evidence (PMID 1340770; Homo sapiens): Nf-kappa b is an inducible transcription factor comprised of a 50-kd (p50) and a 65-kd (p65) subunit. Induction of nf-kappa b activity, which is a critical event in many signal transduction pathways, involves release from a cytoplasmic inhibitory protein, i kappa b, followed by translocation of the active transcription factor complex into the nucleus. we demonstrate by in vitro and in vivo methods that the recently cloned i kappa b/mad-3 interacts with both the p50 and p65 subunits of nf-kappa b
- MTOR up-regulates the activity of RPS6KB1 by phosphorylation at Ser394 (TRQTPVDsPDDSTLS).
  Evidence (PMID 23486913; Sus scrofa, parathyroid hormone secreting cell): Collectively, these results indicate that Arg, Leu, and Gln act coordinately to stimulate proliferation of pTr cells through activation of the MTOR-RPS6K-RPS6-EIF4EBP1 signal transduction pathway
- MTOR up-regulates Proliferation (phenotype) (indirect).
  Evidence (PMID 20508131; Homo sapiens, HEK-293 cell): The mammalian target of rapamycin complex 1 (mTORC1) integrates mitogen and nutrient signals to control cell proliferation and cell size.
  Evidence (PMID 15829723; Homo sapiens, skeletal muscle): Phosphorylation of mTOR by Akt leads to mTOR activation (40, 52) and the subsequent activation of p70S6K (47). This latter event has great potential importance for the promotion of muscle growth by the IGF-I/Akt/mTOR pathway, because p70S6k is a potent stimulator of protein synthesis that can be activated by increases in muscle contraction
- MTOR up-regulates the activity of AKT (protein family) by phosphorylation at Ser473 (RPHFPQFsYSASGTA); acting in mTORC2.
  Evidence (PMID 21592956; Homo sapiens, blood platelet): Protein kinase B (PKB, Akt) is a Ser/Thr kinase involved in the regulation of cell survival, proliferation, and metabolism and is activated by dual phosphorylation on Thr(308) in the activation loop and Ser(473) in the hydrophobic motif. It plays a contributory role to platelet function, although little is known about its regulation. In this study, we investigated the role of the mammalian target of rapamycin complex (mTORC)-2 in Akt regulation using the recently identified small molecule ATP competitive mTOR inhibitors PP242 and Torin1.
  Evidence (PMID 15718470; Homo sapiens, HT-29 cell, A-549 cell): The rictor-mtor complex directly phosphorylated akt/pkb on ser473 in vitro and facilitated thr308 phosphorylation by pdk1
- MTOR up-regulates STAT3 by phosphorylation at Ser727 (NTIDLPMsPRTLDSL).
  Evidence (PMID 16740698; Homo sapiens, glioblastoma cell): Serine phosphorylation and maximal activation of stat3 during cntf signaling is mediated by the rapamycin target mtor. / a stat3 peptide was efficiently phosphorylated on ser727 in a cntf-dependent manner by mtor
- GSK3B (Glycogen synthase kinase-3 beta) down-regulates the activity of CHEK1 (indirect).
  Evidence (PMID 24260231; Mus musculus): Involvement of GSK3 Inhibition by the PI3K/Akt Pathway in Regulation of Etoposide-induced Chk1 Activation. GSK3ß regulates etoposide-induced Chk1 activation. GSK3 inhibitors, including LiCl and SB216763, restored the sustained Chk1 activation and mitigated apoptosis in cells treated with etoposide and the inhibitors for aberrant kinases, PI3K, or Akt. Thus, proteasomal degradation of Chk1 as well as GSK3 activation may be involved in negative regulation of etoposide-induced Chk1 by imatinib in these cells.
- GSK3B up-regulates NfKb-p65/p50 (complex) [nuclear factor] by phosphorylation.
  Evidence (PMID 16407239; Homo sapiens, T-lymphocyte): Rela is phosphorylated at: ser276 by the catalytic subunit of protein kinase a (pkac), msk1 and msk2; at ser311 by the atypical pkczeta; at ser468 by ikkbeta, ikkepsilon and glycogen-synthase kinase-3beta (gsk3beta); at ser529 by ck2; and at ser536 by ikkbeta, ikkalfa, ikkepsilon, nf-kb activating kinase (nak, also known as tank-binding kinase-1 tbk1)) and rsk1 (also known as p90 ribosomal protein s6 kinase (p90s6k) .
- GSK3B up-regulates NOTCH1 by phosphorylation.
  Evidence (PMID 12123574; Homo sapiens): Here, we observed that gsk3beta was able to bind and phosphorylate notch1ic in vitro, and attenuation of gsk3beta activity reduced phosphorylation of notchic in vivo.Functionally, ligand-activated signaling through the endogenous notch1 receptor was reduced in gsk3beta fibroblasts, implying a positive role for gsk3beta in mammalian notch signaling.
- GSK3B destabilizes MYC [nuclear factor] by phosphorylation at Thr58 (KKFELLPtPPLSPSR).
  Evidence (PMID 14563837; Homo sapiens): Conversely, overexpression of gsk-3 alpha or gsk-3 beta enhances thr-58 phosphorylation and ubiquitination of c-myc
- GSK3B down-regulates the activity of CTNNB1 by phosphorylation at Ser33 (QQQSYLDsGIHSGAT); acting in GSK3B/Axin/APC.
  Evidence (PMID 23151663; Homo sapiens): Beta-catenin phosphorylation in vivo is sequentially carried out by two distinct kinases, ckialfa and gsk-3. Ckialfa phosphorylation of s45 proceeds and is required for subsequent gsk-3 phosphorylation of t41, s37, and s33 one key substrate of gsk3 is the transcriptional co-activator beta catenin, whichis inactivated by gsk3 mediated phosphorylation and targeted for proteasomal degradation in unstimulated cells.
- GSK3B up-regulates the activity of CREB1 [nuclear factor] by phosphorylation at Ser129 (QKRREILsRRPSYRK).
  Evidence (PMID 12162494; Rattus norvegicus): GSK-3 can phosphorylate CREB at S129 Transactivation of CREB is significantly reduced (p ≤ 0.05) by 86% for the S129A mutant
- GSK3B up-regulates the activity of RPS6K (protein family) by phosphorylation.
  Evidence (PMID 33081032; Homo sapiens): GSK3β regulates S6K1 activity positively through modulating phosphorylation of S6K1 at p.Ser371.
- ATM (Serine-protein kinase ATM) up-regulates CHEK1 by phosphorylation at Ser345 (LVQGISFsQPTCPDH).
  Evidence (PMID 20068082; Homo sapiens): Atr (predominantly) or atm (to a lesser extent) phosphorylates chk1 at ser317/345, directly leading to activation.
- ATM down-regulates CREB1 [nuclear factor] by phosphorylation at Ser107 (SVDSVTDsQKRREIL), Thr100 (LKRLFSGtQISTIAE).
  Evidence (PMID 15073328; Homo sapiens): Atm phosphorylated creb in vitro and in vivo in response to ionizing radiation (ir) and h(2)o(2) on a stress-inducible domain. Ir-induced phosphorylation of creb correlated with a decrease in creb transactivation potential and reduced interaction between creb and its transcriptional coactivator, creb-binding protein (cbp). A creb mutant containing ala substitutions at atm phosphorylation sites displayed enhanced transactivation potential,
  Evidence (PMID 15073328; Homo sapiens): Individual ala substitutions at thr-100, ser-111, or ser-121 inhibited atm-catalyzed phosphate incorporationatm phosphorylated creb in vitro and in vivo in response to ionizing radiation (ir) and h(2)o(2) on a stress-inducible domain. Ir-induced phosphorylation of creb correlated with a decrease in creb transactivation potential and reduced interaction between creb and its transcriptional coactivator, creb-binding protein (cbp)
- ATM stabilizes TP53 [nuclear factor] by phosphorylation at Ser46 (AMDDLMLsPDDIEQW), Ser9 (EEPQSDPsVEPPLSQ), Ser20 (PLSQETFsDLWKLLP), Ser15 (PSVEPPLsQETFSDL).
  Evidence (PMID 11875057; Homo sapiens): In response to ionizing radiation (ir), atm, the gene product mutated in ataxia telangiectasia, stabilizes and activates p53 through phosphorylation of ser15 and (indirectly) ser20. Here we show that phosphorylation of p53 on ser46, a residue important for p53 apoptotic activity, as well as on ser9, in response to ir also is dependent on the atm protein kinase. one pathway involves the phosphorylation of p53 and its negative regulator mdm2 by ataxia telangiectasia mutated (atm) and chk2 causing p53 activation and stabilization.
  Evidence (PMID 20663147; Homo sapiens, HaCaT cell): DeltaNp63alpha depletion by RNAi reduces steady-state ATM mRNA and protein levels, and attenuates p53 Serine-15 phosphorylation. Conversely, ectopic expression of DeltaNp63alpha in p63-null tumour cells stimulates ATM transcription and p53 Serine-15 phosphorylation
  Evidence (PMID 15254178; Homo sapiens, U2-OS cell): Although the stabilization of p53 was apparently concordant with its phosphorylation on N-terminal serine residues in HFFF-2 cells, it did not require the phosphorylation of Ser15 or Ser20 by ATM, a cellular kinase known to phosphorylate and promote the stabilization of p53 in response to DNA damage.
  Evidence (PMID 20663147; Homo sapiens): Deltanp63 transcriptionally regulates atm to control p53 serine-15 phosphorylation.
  Evidence (PMID 15254178; Homo sapiens, HaCaT cell): Deltanp63 transcriptionally regulates atm to control p53 serine-15 phosphorylation. We next aimed to identify novel factors that control damage-induced p53 phosphorylation in a keratinocyte model system, and discovered that the epithelial stem cell marker _Np63_ is a novel ATM regulator that controls p53 Serine-15 phosphorylation through transcription of the ATM kinase.
  Evidence (PMID 17967874; Homo sapiens): In this study, we show that the increased interaction between B56gamma and p53 after DNA damage requires ATM-dependent phosphorylation of p53 at Ser15.
  Evidence (PMID 17967874; Homo sapiens, NCI-H1299 cell): The increased interaction between B56gamma and p53 after DNA damage requires ATM-dependent phosphorylation of p53 at Ser15.
- ATM down-regulates the activity of MDM2 by phosphorylation at Ser386 (DDKITQAsQSQESED), Ser395 (SQESEDYsQPSTSSS), Ser429 (KEESVESsLPLNAIE).
  Evidence (PMID 19816404; Homo sapiens, HEK-293 cell): These data indicate that atm is responsible for directly phosphorylating s386 and s429 after dna damagemdm2 phosphorylation inhibits p53 poly ubiquitination
  Evidence (PMID 17936559; Homo sapiens, SAOS-2 cell): Dephosphorylation stabilizes mdm2 and increases its affinity for p53, inducing p53 degredation. ;phosphorylated s260 and s395 ands260d and s395d mutant peptides inhibited binding of binding of a specific monoclonal antibody raised to mdm2. Phosphorylation of mdm2 regulates p53 degradation.
  Evidence (PMID 11331603; Homo sapiens, NCI-H1299 cell): Atm phosphorylates mdm2 on s395 in vitro. Moreover, s395 appears to be phosphorylated in an atm-dependent manner in vivo the precise mechanism through which s395 phosphorylation attenuates mdm2 function is unclear.
  Evidence (PMID 12383858; in vitro): Dephosphorylation stabilizes mdm2 and increases its affinity for p53, inducing p53 degredation. ;phosphorylated s260 and s395 ands260d and s395d mutant peptides inhibited binding of binding of a specific monoclonal antibody raised to mdm2. Phosphorylation of mdm2 regulates p53 degradation.
- ATM up-regulates H2AX by phosphorylation at Ser140 (GKKATQAsQEY).
  Evidence (PMID 21690091; Homo sapiens): Upon dna damage, h2ax is phosphorylated by ataxia telangiectasia mutated (atm) and atm-related kinases at serine 139, known as ?_?_?_-H2ax, which serves as a docking site to recruit the mediator of dna damage checkpoint protein 1 (mdc1) to sites of dna damage, named dna damage foci
- ATM down-regulates the activity of CREB1 [nuclear factor] by phosphorylation at Ser97 (TIAESEDsQESVDSV).
  Evidence (PMID 15073328; Homo sapiens): Individual ala substitutions at thr-100, ser-111, or ser-121 inhibited atm-catalyzed phosphate incorporationatm phosphorylated creb in vitro and in vivophosphorylation of creb correlated with a decrease in creb transactivation potential and reduced interaction between creb and its transcriptional coactivator, creb-binding protein (cbp)
- ATR (Serine/threonine-protein kinase ATR) stabilizes TP53 [nuclear factor] by phosphorylation at Ser15 (PSVEPPLsQETFSDL).
  Evidence (PMID 11865061; Homo sapiens): Nhibition of atr kinase activity substantially reduces hypoxia-induced phosphorylation of p53 protein on serine 15 as well as p53 protein accumulation.
- ATR down-regulates CREB1 [nuclear factor] by phosphorylation at Ser107 (SVDSVTDsQKRREIL).
  Evidence (PMID 15073328; Homo sapiens): Atm phosphorylated creb in vitro and in vivo in response to ionizing radiation (ir) and h(2)o(2) on a stress-inducible domain. Ir-induced phosphorylation of creb correlated with a decrease in creb transactivation potential and reduced interaction between creb and its transcriptional coactivator, creb-binding protein (cbp). A creb mutant containing ala substitutions at atm phosphorylation sites displayed enhanced transactivation potentialit is, therefore, likely that atm and atr regulate creb phosphorylation collectively in response to stress stimuli.
- ATR down-regulates the activity of MDM2 by phosphorylation at Ser407 (SSSIIYSsQEDVKEF).
  Evidence (PMID 14654783; Homo sapiens, NCI-H1299 cell): We found that a major kinase responsible for s407 phosphorylation is atrs407 phosphorylation of mdm2 by atr reduces mdm2-dependent export of p53 from nuclei to cytoplasm.
- MAPK14 (Mitogen-activated protein kinase 14) down-regulates GSK3B by phosphorylation at Ser389 (ARIQAAAsTPTNATA).
  Evidence (PMID 17726008; Homo sapiens, brain): However p38alfa also inactivates gsk3b by direct phosphorilation of the c-terminal residue ser389. this non-canonicl p38 mapk-dependent phosphorilation of gsk3b seems to occur primarily in the brain and thymocytes.
  Evidence (PMID 18451303; Homo sapiens, brain): Here, we show that p38 mitogen-activated protein kinase (mapk) also inactivates gsk3beta by direct phosphorylation at its c terminus, and this inactivation can lead to an accumulation of beta-catenin.
- MAPK14 down-regulates the activity of MEK1/2 (protein family) (indirect).
  Evidence (PMID 12839928; Homo sapiens, skin fibroblast): Activation of p38 MAPK is required for arsenite-induced apoptosis and MEK1,2 dephosphorylation in human skin fibroblasts. Our data suggest the presence of a continuous negative feedback from p38α and p38β to MEK1,2 as simultaneous inhibition of p38α and p38β isoforms in normal quiescent cells resulted in accumulation of phosphorylated MEK1,2 (Fig. 2A) ⇓ . This negative regulation of MEK1,2 in normal cells could be considered a means to control MEK1,2-mediated proliferation and expression of transformation-related genes.
- MAPK14 up-regulates the activity of MAPKAPK2 by phosphorylation at Thr206 (PNAILKLtDFGFAKE).
  Evidence (PMID 7592979; in vitro): In Vitro Activation of MAPKAP Kinase 2 by p38/40. the constitutively active mutant T205E,T317E shows no changes in activity after treatment with the p38/40 fraction
- MAPK14 up-regulates STAT3 by phosphorylation at Ser727 (NTIDLPMsPRTLDSL).
  Evidence (PMID 17502367; Homo sapiens): All stats are phosphorylated on at least one serine residue in their tad specifically, ser727 in stats 1 and 3 and ser721 in stat4. Stat serine kinases have been identified through the use of inhibitors, dominant-negative alleles, and in vitro kinase assays. They include mapk (p38mapk: stats 1, 3, 4;erk: stat3, 5;jnk: stat3), pkc_ (stat1, stat3), mtor (stat3), nlk (stat3 (42)), and camkii and ikk_ (stat1 (39, 40, 43)).STAT Serine phosphorylation regulates transcriptional activity (see below).
- BAD (Bcl2-associated agonist of cell death) up-regulates Apoptosis (phenotype) (indirect).
  Evidence (PMID 23725574; Homo sapiens, NCI-H292 cell, NCI-H1299 cell, A-549 cell, NCI-H460 cell, SK-MES-1 cell): Our data suggested that increased expression of BAD enhance apoptosis and has negative influence on cell proliferation and tumor growth in NSCLC. Bad is a new potential target for tumor interventions.
- BAD up-regulates the activity of TP53 [nuclear factor] by binding.
  Evidence (PMID 17000778; Homo sapiens, NCI-H1299 cell): We also demonstrate that bad physically interacts with cytoplasmic p53. bad is able to direct p53 to the mitochondria and forms a p53/bad complex at the mitochondria. the mitochondrial p53/bad complex promotes apoptosis
- PI3K (complex: PIK3R1, PIK3CA) up-regulates the quantity of PIP3 (small molecule) [receptor] by chemical modification.
  Evidence (PMID 24647478; Homo sapiens): Stimulation of tyrosine kinase receptors initiates a signaling cascade that activates pi3k. Activated pi3k uses pip2 to generate pip3, 24647478
  Evidence (PMID 12040186; Homo sapiens): The activated PI3K converts the plasma membrane lipid phosphatidylinositol-4,5-bisphosphate [PI(4,5)P2] to phosphatidylinositol-3,4,5-trisphosphate [PI(3,4,5)P3].
- PKA (protein family: PRKACA, PRKACG, PRKACB) up-regulates the activity of CREB1 [nuclear factor] by phosphorylation at Ser119 (EILSRRPsYRKILND).
  Evidence (PMID 8386317; Homo sapiens): CREB is phosphorylated on Ser133 by PKA (protein kinase A), promoting the recruitment of the co-activator proteins CBP (CREB-binding protein) and p300; this has been proposed to increase the transcription of CREB-dependent genes.
- MEK1/2 (protein family: MAP2K2, MAP2K1) increases the expression of CHEK1 by transcriptional regulation (indirect).
  Evidence (PMID 28138032; Homo sapiens): Mechanistically, Ras-MEK signaling drives Chk1 expression and promotes cancer cell growth that produces genotoxic stress that requires Chk1 to mediate a response to the consequent DNA damage. Reciprocally, Chk1 engages a negative feedback loop to prevent hyperactivation of Ras-MEK signaling, thereby limiting DNA damage. Ras–MEK signaling transcriptionally activates Chk1, which appears to sustain cancer cell growth by maintaining DNA damage levels below a threshold that would otherwise drive apoptosis.
- MEK1/2 (protein family) up-regulates the activity of GSK3B by phosphorylation at Tyr216 (RGEPNVSyICSRYYR).
  Evidence (PMID 15020233; Homo sapiens, skin): In vitro kinase assay was carried out using a recombinant human active mek1 and we found that gsk-3beta was phosphorylated on tyr(216) by this kinase in a dose- and time-dependent manner. Further, the pretreatment of fibroblasts with u0126 inhibited serum-induced nuclear translocation of gsk-3beta. These results suggested that mek1/2 induces tyrosine phosphorylation of gsk-3beta and this cellular event might induce nuclear translocation of gsk-3beta.
- MEK1/2 (protein family) up-regulates ERK1/2 (protein family) by phosphorylation.
  Evidence (PMID 11971971; Homo sapiens): Mapk1 is phosphorylated by map2k1/mek1 and map2k2/mek2 on thr-185 and tyr-187 in response to external stimuli like insulin or ngf. Both phosphorylations are required for activity.
- PARP1 (Poly [ADP-ribose] polymerase 1) [nuclear factor] up-regulates the activity of TP53 [nuclear factor] by relocalization.
  Evidence (PMID 17891139; Homo sapiens): We identify the major poly(ADP-ribosyl)ated sites of p53 by PARP-1 and find that PARP-1-mediated poly(ADP-ribosyl)ation blocks the interaction between p53 and the nuclear export receptor Crm1, resulting in nuclear accumulation of p53. These findings molecularly link PARP-1 and p53 in the DNA-damage response, providing the mechanism for how p53 accumulates in the nucleus in response to DNA damage. PARP-1 is super-activated by binding to damaged DNA, and poly(ADP-ribosyl)ates p53. Poly(ADP-ribosyl)ation probably induces a structural change that mask the NES, and thus Crm1 can no longer target p53 to the nuclear export machinery, resulting in accumulation of p53 in the nucleus.
- STAT5A (Signal transducer and activator of transcription 5A) [nuclear factor] up-regulates Proliferation (phenotype) (indirect).
  Evidence (PMID 10072077; Homo sapiens): Here, we demonstrate that, while lymphoid development is normal, Stat5a/b mutant peripheral T cells are profoundly deficient in proliferation and fail to undergo cell cycle progression or to express genes controlling cell cycle progression
  Evidence (PMID 15353555; Homo sapiens, culture condition:CD34+ cell): Here we report that a persistent activation of STAT5A in human CD34+ cells results in enhanced self-renewal. STAT5A drives the expression of a number of proto-oncogenes and cytokines in human CD34+ cells, as well as a number of erythroid-specific genes, favoring erythroid over myeloid differentiation and providing a long-term proliferative advantage for erythroid progenitors.
- STAT5A [nuclear factor] increases the expression of PIM1 by transcriptional regulation.
  Evidence (PMID 15498859; Mus musculus): Pim-1 is a proto-oncogene and is known to be up-regulated by signal transducer and activator of transcription 5 (STAT5), which itself is a downstream target of FLT3 signaling. constitutively activated FLT3 signaling up-regulates Pim-1 expression in leukemia cells.
- STAT5A [nuclear factor] increases the expression of RAD51 by transcriptional regulation.
  Evidence (PMID 15626738; Mus musculus): FLT3-ITD-TKD dual mutants induce hyperactivation of STAT5 and up-regulation of its downstream targets Bcl-x(L) and RAD51 in Ba/F3 cells
- NfKb-p65/p50 (complex: NFKB1, RELA) [nuclear factor] up-regulates Proliferation (phenotype) (indirect).
  Evidence (PMID 11359934; Homo sapiens): The nuclear factor-kappaB (NF-kappaB) family of transcription factors has been shown to regulate proliferation in several cell types.
- FOXO (protein family: FOXO6, FOXO3, FOXO4, FOXO1) [nuclear factor] up-regulates Apoptosis (phenotype) (indirect).
  Evidence (PMID 14976264; Homo sapiens, HEK-293 cell): Sirt1 inhibited foxo3's ability to induce cell death.
- PIP3 (small molecule) [receptor] up-regulates the activity of PDPK1 by relocalization.
  Evidence (PMID 21798082; Homo sapiens): Pip3 acts in turn as a docking site for two kinases, phosphoinositide-dependent kinase 1 (PDK1) and AKT, and the subsequent phosphorylation of AKT at serine 308 by PDK1, leading to AKT activation.

Genes: AKT1, AKT2, AKT3, ATM, ATR, BAD, BAX, BCL2, BRAF, CCNE2, CDK2, CDKN1A, CEBPB, CHEK1, CHEK2, CHUK, CREB1, CTNNB1, DEPTOR, EEF1A1, FLT3, FOS, FOXO1, FOXO3, FOXO4, FOXO6, GRB10, GSK3B, H2AX, IKBKB, IKBKG, JUN, KRAS, MAP2K1, MAP2K2, MAPK1, MAPK10, MAPK14, MAPK3, MAPK8, MAPK9, MAPKAPK2, MDM2, MLST8, MTOR, MYC, NFKB1, NFKBIA, NOTCH1, PARP1, PDPK1, PIK3CA, PIK3R1, PIM1, PKM, PRKAA1, PRKAA2, PRKAB1, PRKAB2, PRKACA, PRKACB, PRKACG, PRKAG1, PRKAG2, PRKAG3, PRR5, PTPN11, RAD51, RB1, RELA, RICTOR, RPS6KA1, RPS6KA2, RPS6KA3, RPS6KA4, RPS6KA5, RPS6KB1, S100A9, STAT3, STAT5A, STK11, TLR4, TP53, XPO1